HDAC10v1-NCOR2 complex
Homo sapiens, CORUM

The histone deacetylase HDAC10 was classified as a class II subfamily member with two sequence variants, HDAC10v1 and HDAC10v2. HDAC10v1 has an N-terminal catalytic domain, two putative C-terminal retinoblastoma protein binding domains, and a nuclear hormone receptor binding motif. Co-immunoprecipitation experiments showed that HDAC10v1 associated with HDAC2 and SMRT (silencing mediator for retinoid and thyroid hormone receptors) (PMID: 11739383). HDAC10v1 = splice variant 1/isoform of HDAC10 = canonical sequence

Synonyms: HDAC10v1-SMRT complex
Functions: histone deacetylase activity; histone deacetylase binding; nuclear receptor corepressor activity
Drugs: HDAC10v1 is catalytically active and inhibited by TSA (trichostatin A) (PMID: 11739383).
Cell line: different human cancer cell lines, HEK293 cells
Purification: coimmunoprecipitation; far western blotting; confocal microscopy
Reference: PMID 11739383

Subunits (2):
- NCOR2 (nuclear receptor corepressor 2): Nuclear receptor corepressor 2
- HDAC10 (histone deacetylase 10): Polyamine deacetylase HDAC10
